A human disease entry

Pathogens
- Tropheryma whipplei

This disease is Whipple disease.
KEGG disease H00352
Category: Bacterial infectious disease

Whipple disease (WD) is a rare chronic multi-system disease associated with the bacterium Tropheryma whipplei that is ubiquitously present in the environment. The clinical features of WD are non-specific and histological lesions in gastrointestinal system can be the major manifestations. Patients without symptoms of gastrointestinal disease might be insufficiently treated, resulting in a potentially fatal outcome such as endocarditis, neurological infection, osteoarticular infection, or uveitis.

Classification
- Human diseases in ICD-11 classification > 13 Diseases of the digestive system > Diseases of small intestine > DA96  Intestinal malabsorption or protein-losing enteropathy
- Genome-based classification of infectious diseases > Bacterial infections > Infections caused by actinobacteria

Cross-references
- ICD-11: DA96.0
- MeSH: D008061
- MedlinePlus: 000209

References
- Moos V and Schneider T. Changing paradigms in Whipple's disease and infection with Tropheryma whipplei. Eur J Clin Microbiol Infect Dis 30:1151-8 (2011) doi:10.1007/s10096-011-1209-y
- Desnues B et al. New insights into Whipple's disease and Tropheryma whipplei infections. Microbes Infect 12:1102-10 (2010) doi:10.1016/j.micinf.2010.08.001
- Schneider T et al. Whipple's disease: new aspects of pathogenesis and treatment. Lancet Infect Dis 8:179-90 (2008) doi:10.1016/S1473-3099(08)70042-2
